Kinetic measurements of one enzymatic reaction
SARS coronavirus: SARS coronavirus main proteinase (EC 3.4.22.69), 1a (P0C6U8), rep (P0C6X7). Source: Increase of SARS-CoV 3CL peptidase activity due to macromolecular crowding effects in the milieu composition (PMID 21087086).
  forward direction; activated by Sodium sulfate; rate law Michaelis-Menten; recombinant; pH 7.5, 25 °C; kcat/Km(ABZ-SAVLQSGFRKMAFPSGK(DNP)-NH2) 2.25e+06 M^-1 s^-1, concentration(unknown compound) 5e-08 M, concentration(Sodium sulfate) 1 M, Km(ABZ-SAVLQSGFRKMAFPSGK(DNP)-NH2) 1.3e-06 ± 3e-07 M, kcat 2.9 ± 0.14 s^-1
SARS coronavirus: SARS coronavirus main proteinase (EC 3.4.22.69), rep (P0C6X7), 1a (P0C6U8). Source: Increase of SARS-CoV 3CL peptidase activity due to macromolecular crowding effects in the milieu composition (PMID 21087086).
  forward direction
  values for wildtype 3CLpro (aa 3241-3546), pH 7.5, 25.0 °C: Km(ABZ-SAVLQSGFRKMAFPSGK(DNP)-NH2) 1.3e-06 M, kcat(ABZ-SAVLQSGFRKMAFPSGK(DNP)-NH2) 2.9 s^-1, kcat/Km(ABZ-SAVLQSGFRKMAFPSGK(DNP)-NH2) 2.25e+06 M^-1 s^-1, kcat/Km(ABZ-SAVLQSGFRKMAFPSGK(DNP)-NH2) 5200 M^-1 s^-1

Reaction: H2O + ABZ-SAVLQSGFRKMAFPSGK(DNP)-NH2 <-> ABZ-SAVLQ + SGFRKMAFPSGK(DNP)-NH2 (SABIO-RK)